# N-(5'-Phospho-D-1'-ribulosylformimino)-5-amino-1-(5''-phospho-D-ribosyl)-4-imidazolecarboxamide
KEGG compound C04916
Also called: 5-[(5-Phospho-1-deoxyribulos-1-ylamino)methylideneamino]-1-(5-phosphoribosyl)imidazole-4-carboxamide; Phosphoribulosyl-formimino-AICAR-phosphate; 5-[(5-Phospho-1-deoxy-D-ribulos-1-ylamino)methylideneamino]-1-(5-phospho-beta-D-ribosyl)imidazole-4-carboxamide

Properties
  Formula: C15H25N5O15P2
  Exact mass: 577.0822
  Mol weight: 577.33

Reactions
  N-(5'-Phospho-D-1'-ribulosylformimino)-5-amino-1-(5''-phospho-D-ribosyl)-4-imidazolecarboxamide + L-Glutamine <=> D-erythro-1-(Imidazol-4-yl)glycerol 3-phosphate + 1-(5'-Phosphoribosyl)-5-amino-4-imidazolecarboxamide + L-Glutamate (R04558, EC 4.3.2.10)
  5-(5-Phospho-D-ribosylaminoformimino)-1-(5-phosphoribosyl)-imidazole-4-carboxamide <=> N-(5'-Phospho-D-1'-ribulosylformimino)-5-amino-1-(5''-phospho-D-ribosyl)-4-imidazolecarboxamide (R04640, EC 5.3.1.16)
  N-(5'-Phospho-D-1'-ribulosylformimino)-5-amino-1-(5''-phospho-D-ribosyl)-4-imidazolecarboxamide + Ammonia <=> 1-(5'-Phosphoribosyl)-5-amino-4-imidazolecarboxamide + D-erythro-1-(Imidazol-4-yl)glycerol 3-phosphate + H2O (R12152, EC 4.3.2.10)

Pathways
  Histidine metabolism (map00340)
  Metabolic pathways (map01100)
  Biosynthesis of secondary metabolites (map01110)
  Biosynthesis of amino acids (map01230)

Modules
  Histidine biosynthesis, PRPP => histidine (M00026)

Cross-references
  PubChem: 7464
  ChEBI: 27735
  PDB-CCD: 2ER[PDBj]
  J-GLOBAL: J2.760.456K
